MNXR172455: reaction in the MetaNetX namespace

Reaction: CYP83B1 (MNXM1099920) + 2-phenylethylamine (MNXM660) = Enzyme-ligand complex (MNXM162296)
Not balanced or not checked.

The same reaction in each source database:
- SABIO-RK 14615: 2-Phenylethylamine + CYP83B1 = Enzyme-ligand complex
